Pathway: L-valine biosynthesis
Organism: Campylobacter jejuni (strain RM1221)

Class: Amino-acid biosynthesis

Sub-pathway: L-valine from pyruvate
Step 2 of 4: Ketol-acid reductoisomerase (NADP(+)), gene ilvC (CJE0735), UniProt Q5HVD9, EC 1.1.1.86
  (2R)-2,3-dihydroxy-3-methylbutanoate + NADP(+) = (2S)-2-acetolactate + NADPH + H(+) [RHEA:22068]
  (2R,3R)-2,3-dihydroxy-3-methylpentanoate + NADP(+) = (S)-2-ethyl-2-hydroxy-3-oxobutanoate + NADPH + H(+) [RHEA:13493]
  Cofactors: Mg(2+)
  Function: Involved in the biosynthesis of branched-chain amino acids (BCAA). Catalyzes an alkyl-migration followed by a ketol-acid reduction of (S)-2-acetolactate (S2AL) to yield (R)-2,3-dihydroxy-isovalerate. In the isomerase reaction, S2AL is rearranged via a Mg-dependent methyl migration to produce 3-hydroxy-3-methyl-2-ketobutyrate (HMKB). In the reductase reaction, this 2-ketoacid undergoes a metal-dependent reduction by NADPH to yield (R)-2,3-dihydroxy-isovalerate.
  Evidence for the pathway: by sequence model
Step 3 of 4: Dihydroxy-acid dehydratase, gene ilvD (CJE0012), UniProt Q5HXE4, EC 4.2.1.9
  (2R)-2,3-dihydroxy-3-methylbutanoate => 3-methyl-2-oxobutanoate + H2O [RHEA:24809]
  (2R,3R)-2,3-dihydroxy-3-methylpentanoate => (S)-3-methyl-2-oxopentanoate + H2O [RHEA:27694]
  Cofactors: [2Fe-2S] cluster, Mg(2+)
  Evidence for the pathway: by sequence model
